# VCP-UBXN2A AAA ATPase complex
Organism: Homo sapiens
Complex Portal accession: CPX-8124
Also called: UBXD4-p97 complex

A type II AAA ATPase that is involved in the dislocation/extraction step of its substrate proteins from cellular structures or multiprotein complexes into the cytosol where they are largely degraded by the proteasome. Dissociates the PPP1R7-PP1-PPP1R11 intermediate complex which keeps the PP1 catalytic subunit (P62136/P62140/P36873) in an inactive state enabling assembly of PP1 holoenzymes with its activating subunits.

Properties: VCP has two AAA domains, D1 and D2 that form two stacked hexameric rings with a central channel. Substrate proteins are unfolded, or stripped from partners or membranes, by inserting them into the D1 pore and threading them through the central channel followed by ejection from the D2 pore. The active hexamer is in a stair-case configuration that enables threading to be driven by a hand-over-hand mechanism in which ATP hydrolysis in the subunit at the bottom of the VCP spiral triggers the detachment of this subunit from the spiral and induces its reattachment to the substrate peptide at the top. Disassembly of PPP1R7-PP1-PPP1R11 is achieved by threading PPP1R11 through the VCP channel which is speculated to strip PPP1R11 and PPP1R7 off PP1.

Gene Ontology: ATPase complex (GO:1904949); ATP hydrolysis activity (GO:0016887); protein unfolding (GO:0043335)

Components:
VCP (Transitional endoplasmic reticulum ATPase, UniProt P55072), 6 copies
UBXN2A (UBX domain-containing protein 2A, UniProt P68543)

EC: 3.6.4.6
Rhea reactions: RHEA:13065
Evidence: physical interaction evidence used in manual assertion (ECO:0000353); intact:EBI-20736241
References: PMID 33058883, PMID 36825201, PMID 37264685, PMID 28819009